Organism: Plasmodium falciparum 3D7
Source: Malaria Parasite Metabolic Pathways (MPMP)

Proteins in the map:
- RAMA: PF3D7_0707300 (rhoptry-associated membrane antigen)
- RAP1: PF3D7_1410400 (rhoptry-associated protein 1)
- RAP2: PF3D7_0501600 (rhoptry-associated protein 2)
- sortilin: PF3D7_1451800

Pathway name: Function of Sortilin in the regulated secretory pathway

Category: Physiology > Intracellular traffic
